Type: synthetic organic, approved drug

Targets:
ribonucleotide reductase catalytic subunit M1 [RRM1] (inhibitor, inhibition; human; PMID 2233693)
ribonucleotide reductase regulatory subunit M2 [RRM2] (inhibitor, inhibition; human; PMID 2233693)

Ligand: gemcitabine